MNXR117535: 5-step phytoene desaturase

Reaction: 15-cis-phytoene + 5 Acceptor = all-trans-3,4-didehydrolycopene + 5 a reduced two electron carrier
Not balanced or not checked.
Compounds:
- 15-cis-phytoene (MNXM1370262; chebi:27787), C40H64, charge 0, SMILES CC(C)=CCC/C(C)=C/CC/C(C)=C/CC/C(C)=C/C=C\C=C(/C)CC/C=C(\C)CC/C=C(\C)CCC=C(C)C
- Acceptor (MNXM8975; keggC:C00028)
- all-trans-3,4-didehydrolycopene (MNXM2500; chebi:62474), C40H54, charge 0, SMILES CC(C)=C/C=C/C(C)=C/C=C/C(C)=C/C=C/C(C)=C/C=C/C=C(C)/C=C/C=C(C)/C=C/C=C(\C)CCC=C(C)C
- a reduced two electron carrier (MNXM36; metacycM:Donor-H2), H4*, charge 0, SMILES [H][*]([H])([H])[H]
EC numbers: 1.3.99.30 (phytoene desaturase (3,4-didehydrolycopene-forming))

The same reaction in each source database:
- MetaCyc RXN-12413: 15-cis-phytoene + 5 an oxidized electron carrier => all-trans-3,4-didehydrolycopene + 5 a reduced two electron carrier
- ModelSEED rxn22879 (5-step phytoene desaturase; 15-cis-phytoene:acceptor oxidoreductase (3,4-didehydrolycopene-forming); Al-1; RXN-12413.c; five-step phytoene desaturase; phytoene desaturase (3,4-didehydrolycopene-forming); phytoene desaturase (ambiguous)): 15-cis-Phytoene + 5 Acceptor = 3,4-Dehydrolycopene + 5 Donor-H2
